nucleotide metabolism in Arabidopsis thaliana
Subsystem of OptFlux repository model Arabidopsis_core_model, a genome-scale metabolic model of Arabidopsis thaliana. It holds 20 reactions and 21 genes.

- ATP + Adenosine 5-phosphate → 2 ADP in the cytosol. adenylate kinase (EC 2.7.4.3), encoded by ADK [AT2G37250] or AT5G50370 or ADK1 [AT5G63400].
- ATP + Adenosine 5-phosphate → 2 ADP in the chloroplast. adenylate kinase (EC 2.7.4.3), encoded by AT5G35170 or ADK [AT2G37250] or AMK2 [AT5G47840].
- ATP + Guanosine diphosphate → H+, proton + ADP + Guanosine triphosphate in the chloroplast. Nucleoside-diphosphate kinase (EC 2.7.4.6), encoded by 6*(NDPK1 [AT4G09320] or NDPK2 [AT5G63310]). PMID 18823588.
- ATP + H+, proton + Guanosine 5-phosphate → ADP + Guanosine diphosphate in the cytosol. guanylate kinase (EC 2.7.4.8), encoded by GK-1 [AT2G41880] or AGK2 [AT3G57550].
- Reduced thioredoxin + Guanosine diphosphate → H2O, water + Oxidized thioredoxin + 2-Deoxyguanosine 5-diphosphate in the cytosol. Ribonucleoside-diphosphate reductase (EC 1.17.4.1), encoded by 2*(RNR1 [AT2G21790]) and 2*(RNR2A [AT3G23580] or TSO2 [AT3G27060]).
- H2O, water + Cytidine triphosphate → Orthophosphate + Cytidine diphosphate in the cytosol. Nucleoside-triphosphatase (EC 3.6.1.15), encoded by APY1 [AT3G04080].
- Reduced thioredoxin + Cytidine diphosphate → H2O, water + Oxidized thioredoxin + 2-Deoxycytidine 5-diphosphate in the cytosol. Ribonucleoside-diphosphate reductase (EC 1.17.4.1), encoded by 2*(RNR1 [AT2G21790]) and 2*(RNR2A [AT3G23580] or TSO2 [AT3G27060]).
- H2O, water + 2-Deoxyuridine 5-triphosphate → 2 H+, proton + Diphosphate, Pyrophosphate + 2-Deoxyuridine 5-monophosphate in the cytosol. Deoxyuridine-triphosphatase (EC 3.6.1.23), encoded by 3*(DUT1 [AT3G46940]).
- ATP + H+, proton + Uridine 5-phosphate → ADP + Uridine diphosphate in the cytosol. UMP/CMP kinase (EC 2.7.4.14), encoded by PYR6 [AT5G26667].
- Uridine diphosphate + Reduced thioredoxin → H2O, water + Oxidized thioredoxin + 2-Deoxyuridine 5-diphosphate in the cytosol. Ribonucleoside-diphosphate reductase (EC 1.17.4.1), encoded by 2*(RNR1 [AT2G21790]) and 2*(RNR2A [AT3G23580] or TSO2 [AT3G27060]).
- ATP + 2-Deoxyuridine 5-diphosphate → ADP + 2-Deoxyuridine 5-triphosphate in the cytosol. Nucleoside-diphosphate kinase (EC 2.7.4.6), encoded by 6*(NDPK1 [AT4G09320] or NDPK2 [AT5G63310]). PMID 18823588.
- ATP + Uridine diphosphate → ADP + H+, proton + Uridine triphosphate in the cytosol. Nucleoside-diphosphate kinase (EC 2.7.4.6), encoded by 6*(NDPK1 [AT4G09320] or NDPK2 [AT5G63310]). PMID 18823588.
- ADP + H+, proton + Reduced thioredoxin → H2O, water + Oxidized thioredoxin + 2-Deoxyadenosine 5-diphosphate in the cytosol. Ribonucleoside-diphosphate reductase (EC 1.17.4.1), encoded by 2*(RNR1 [AT2G21790]) and 2*(RNR2A [AT3G23580] or TSO2 [AT3G27060]).
- ATP + 2-Deoxyadenosine 5-diphosphate → ADP + 2-Deoxyadenosine 5-triphosphate in the cytosol. Nucleoside-diphosphate kinase (EC 2.7.4.6), encoded by 6*(NDPK1 [AT4G09320] or NDPK2 [AT5G63310]). PMID 18823588.
- ATP + H+, proton + 2-Deoxythymidine 5-monophosphate → ADP + 2-Deoxythymidine 5-diphosphate in the cytosol. Thymidine monophosphate kinase (EC 2.7.4.9), encoded by ZEU1 [AT5G59440].
- ATP + 2-Deoxythymidine 5-diphosphate → ADP + 2-Deoxythymidine 5-triphosphate in the cytosol. Nucleoside-diphosphate kinase (EC 2.7.4.6), encoded by 6*(NDPK1 [AT4G09320] or NDPK2 [AT5G63310]). PMID 18823588.
- 5,10-Methylenetetrahydrofolate + 2-Deoxyuridine 5-monophosphate → Dihydrofolate + 2-Deoxythymidine 5-monophosphate in the cytosol. Thymidylate synthase (EC 2.1.1.45), encoded by THY-1 [AT2G16370] or AT2G21550.
- ATP + 2-Deoxycytidine 5-diphosphate → ADP + 2-Deoxycytidine 5-triphosphate in the cytosol. Nucleoside-diphosphate kinase (EC 2.7.4.6), encoded by 6*(NDPK1 [AT4G09320] or NDPK2 [AT5G63310]). PMID 18823588.
- ATP + 2-Deoxyguanosine 5-diphosphate → ADP + 2-Deoxyguanosine 5-triphosphate in the cytosol. Nucleoside-diphosphate kinase (EC 2.7.4.6), encoded by 6*(NDPK1 [AT4G09320] or NDPK2 [AT5G63310]). PMID 18823588.
- ATP + Guanosine diphosphate → ADP + H+, proton + Guanosine triphosphate in the cytosol. Nucleoside-diphosphate kinase (EC 2.7.4.6), encoded by 6*(NDPK1 [AT4G09320] or NDPK2 [AT5G63310]). PMID 18823588.

Genes: ADK, AT5G50370, ADK1, AT5G35170, AMK2, GK-1, AGK2, PYR6, APY1, 2*, RNR1, RNR2A, TSO2, 3*, DUT1, THY-1, AT2G21550, ZEU1, 6*, NDPK1, NDPK2